# PARP3
Type: protein
Organism: Homo sapiens
Identifier: Q9Y6F1
Protein name: Protein mono-ADP-ribosyltransferase PARP3

Curated causal relations that act on it:
1. olaparib (chemical) down-regulates the activity of PARP3 by chemical inhibition.
  Evidence (PMID 25981132; Homo sapiens): The PARP inhibitor olaparib is currently tested in clinical phase 1 trials to define safe dose levels in combination with RT.